Reaction: 2-(3'-methylthio)propylmalate hydroxymutase
KEGG reaction R08624

Equation
2-(3'-Methylthio)propylmalic acid <=> 3-(3'-Methylthio)propylmalic acid

Compounds
* 2-(3'-Methylthio)propylmalic acid (C17214, C8H14O5S)
* 3-(3'-Methylthio)propylmalic acid (C17215, C8H14O5S)

Substrate-product pairs
* 2-(3'-Methylthio)propylmalic acid / 3-(3'-Methylthio)propylmalic acid (RC00497)

Pathways
* Glucosinolate biosynthesis (map00966)
* 2-Oxocarboxylic acid metabolism (map01210)

Enzymes
* 2-(omega-methylthio)alkylmalate dehydratase (EC 4.2.1.170)

Orthologs
* 3-isopropylmalate/(R)-2-methylmalate dehydratase large subunit (leuC, IPMI-L, K01703): Arabidopsis IIL1; E. coli leuC
* 3-isopropylmalate/methylthioalkylmalate dehydratase small subunit (MAM-IS, IPMI2, K21359): Arabidopsis IPMI2, IPMI1

Comment
* two-step reaction (similar to R10170, R03968+R04001)

Cross-references
* RHEA: 50647
